Pathway figure: HIV-1 gp120 up-regulates BDNF expression in BV2 cells via Wnt/Beta-catenin signaling pathway
Paper: HIV-1 gp120 Upregulates Brain-Derived Neurotrophic Factor (BDNF) Expression in BV2 Cells via the Wnt/β-Catenin Signaling Pathway. Yongdi Wang, et al. J Mol Neurosci. 2017 Jun;62(2):199-208. PMC6005692, Fig. 11
Possible Homo sapiens genes, matched automatically to the figure's text: LRP6, LRP5, APC, CAT, TEF

Caption: HIV-1 gp120 up-regulates BDNF expression in BV2 cells via Wnt/β-catenin signaling pathway
